MNXR201757: reaction in the MetaNetX namespace

Reaction: pentanoate (MNXM3382) [side 1] + dehydroepiandrosterone 3-sulfate (MNXM736990) [side 2] = pentanoate (MNXM3382) [side 2] + dehydroepiandrosterone 3-sulfate (MNXM736990) [side 1]
Mass and charge balanced. Transport between compartments.
Compounds:
- pentanoate (MNXM3382; chebi:31011), C5H9O2, charge -1, SMILES CCCCC(=O)[O-]
- dehydroepiandrosterone 3-sulfate (MNXM736990; chebi:57905), C19H27O5S, charge -1, SMILES C[C@]12CC[C@H](OS(=O)(=O)[O-])CC1=CC[C@@H]1[C@@H]2CC[C@]2(C)C(=O)CC[C@@H]12

The same reaction in each source database:
- Rhea 72571: pentanoate(out) + dehydroepiandrosterone 3-sulfate(in) = pentanoate(in) + dehydroepiandrosterone 3-sulfate(out)
